4-amino-4-deoxy-beta-L-arabinose-lipid A biosynthesis in Escherichia coli O6:H1 (strain CFT073 / ATCC 700928 / UPEC)

Class: Lipopolysaccharide metabolism

Member: Undecaprenyl phosphate-alpha-4-amino-4-deoxy-L-arabinose arabinosyl transferase, gene arnT (c2799), UniProt Q8FFL9, EC 2.4.2.43
  4-amino-4-deoxy-alpha-L-arabinopyranosyl di-trans,octa-cis-undecaprenyl phosphate + lipid IVA = lipid IIA + di-trans,octa-cis-undecaprenyl phosphate.
  Location: Cell inner membrane; Multi-pass membrane protein
  Evidence for the pathway: by sequence model
